A lipid-related gene of Homo sapiens (LIPID MAPS Proteome Database).

Similarity: Belongs to the GLTP family. {ECO:0000305}.
GO function: glycolipid binding (IEA); glycolipid transporter activity (IEA)
GO component: cytoplasm (IEA)
Domains: Glycolipid transfer protein domain

Together, these records describe GLTPD2, glycolipid transfer protein domain containing 2 (Homo sapiens).